Regulated entity: BLM
Type: protein
Organism: Homo sapiens
Identifier: P54132
Protein name: RecQ-like DNA helicase BLM

Curated causal relations that act on it:
- BRIP1 (Fanconi anemia group J protein) stabilizes BLM by binding.
  Evidence (PMID 21240188; Homo sapiens, HeLa cell): In this work, FANCJ and BLM were found to interact physically and functionally in human cells and co-localize to nuclear foci in response to replication stress. The cellular level of BLM is strongly dependent upon FANCJ, and BLM is degraded by a proteasome-mediated pathway when FANCJ is depleted.
- MSH2 (DNA mismatch repair protein Msh2) up-regulates BLM by binding; acting in MSH2/MSH6.
  Evidence (PMID 15064730; Homo sapiens): We show that the recombinant hmsh2/6 protein complex stimulated the ability of the bloom's syndrome gene product, blm, to process holliday junctions in vitro
- MSH2/MSH6 (complex: MSH2, MSH6) up-regulates BLM by binding.
  Evidence (PMID 15064730; Homo sapiens): We show that the recombinant hmsh2/6 protein complex stimulated the ability of the bloom's syndrome gene product, blm, to process holliday junctions in vitro
- MSH6 (DNA mismatch repair protein Msh6) up-regulates BLM by binding; acting in MSH2/MSH6.
  Evidence (PMID 15064730; Homo sapiens): We show that the recombinant hmsh2/6 protein complex stimulated the ability of the bloom's syndrome gene product, blm, to process holliday junctions in vitro
- ATM (Serine-protein kinase ATM) up-regulates BLM by phosphorylation at Thr99 (NAPAGQEtQRGGSKS).
  Evidence (PMID 12034743; Homo sapiens): Mitotic phosphorylation of blm was partially dependent on atm, and phosphorylation sites on blm were identified. A phosphospecific antibody against one of these sites (thr-99) revealed radiation-induced phosphorylation, which was defective in ataxia-telangiectasia cells. These data suggest that atm and blm function together in recognizing abnormal dna structures by direct interaction and that these phosphorylation sites in blm are important for radiosensitivity status but not for sce frequency.
- ATR (Serine/threonine-protein kinase ATR) up-regulates the activity of BLM by phosphorylation.
  Evidence (PMID 11916980; Homo sapiens): It is noteworthy that an active BLM seems to be unnecessary to the activation of BRCA1, either after gamma-rays or HU, even though BRCA1 and BLM helicase are activated by ATR in response to stalled replication, and despite the fact that they colocalize after replication arrest. These results show that BLM phosphorylation by ATR after replication fork arrest is not important for its relocalization.
- CHEK1 (Serine/threonine-protein kinase Chk1) up-regulates BLM by phosphorylation at Ser646 (LKHERFQsLSFPHTK).
  Evidence (PMID 20719863; Homo sapiens): Hese results indicated that chk1-mediated phosphorylation on blm at ser(646) might be a determinant for regulating subnuclear localization and could act as a marker for the activation status of blm in response to dna damage.
- TTK (Dual specificity protein kinase TTK) up-regulates the activity of BLM by phosphorylation.
  Evidence (PMID 23700430; Homo sapiens): Moreover, in mitosis, TTK promotes phosphorylation of Bloom syndrome protein (BLM) and subsequent interaction of BLM with PLK1, ensuring accurate chromosome segregation xref . Moreover, in mitosis, TTK promotes phosphorylation of Bloom syndrome protein and subsequent interaction of Bloom syndrome protein with PLK1, ensuring accurate chromosome segregation .
- RNF168 (E3 ubiquitin-protein ligase RNF168) up-regulates the activity of BLM by ubiquitination.
  Evidence (PMID 23708797; Homo sapiens, U2-OS cell): Here, we demonstrate that the ubiquitin/SUMO-dependent DNA damage response (UbS-DDR), controlled by the E3 ligases RNF8/RNF168, triggers BLM recruitment to sites of replication fork stalling via ubiquitylation in the N-terminal region of BLM and subsequent BLM binding to the ubiquitin-interacting motifs of RAP80.
- RNF8 (E3 ubiquitin-protein ligase RNF8) up-regulates the activity of BLM by ubiquitination.
  Evidence (PMID 23708797; Homo sapiens, U2-OS cell): Here, we demonstrate that the ubiquitin/SUMO-dependent DNA damage response (UbS-DDR), controlled by the E3 ligases RNF8/RNF168, triggers BLM recruitment to sites of replication fork stalling via ubiquitylation in the N-terminal region of BLM and subsequent BLM binding to the ubiquitin-interacting motifs of .
- CHEK1 (Serine/threonine-protein kinase Chk1) destabilizes BLM by phosphorylation at Thr182 (SHFVRVStAQKSKKG).
  Evidence (PMID 26028025; Homo sapiens, HEK-293T cell): We now provide evidence that BLM undergoes K48-linked ubiquitylation and subsequent degradation during mitosis due to the E3 ligase, Fbw7α. Fbw7α carries out its function after GSK3β- and CDK2/cyclin A2-dependent phosphorylation events on Thr171 and Ser175 of BLM which lies within a well-defined phosphodegron, a sequence which is conserved in all primates.Phosphorylation on BLM Thr171 and Ser175 depends on prior phosphorylation at Thr182 by Chk1/Chk2. Thr182 phosphorylation not only controls BLM ubiquitylation and degradation during mitosis but is also a determinant for its localization on the ultrafine bridges.
- CHEK2 (Serine/threonine-protein kinase Chk2) destabilizes BLM by phosphorylation at Thr182 (SHFVRVStAQKSKKG).
  Evidence (PMID 26028025; Homo sapiens, HEK-293T cell): We now provide evidence that BLM undergoes K48-linked ubiquitylation and subsequent degradation during mitosis due to the E3 ligase, Fbw7α. Fbw7α carries out its function after GSK3β- and CDK2/cyclin A2-dependent phosphorylation events on Thr171 and Ser175 of BLM which lies within a well-defined phosphodegron, a sequence which is conserved in all primates.Phosphorylation on BLM Thr171 and Ser175 depends on prior phosphorylation at Thr182 by Chk1/Chk2. Thr182 phosphorylation not only controls BLM ubiquitylation and degradation during mitosis but is also a determinant for its localization on the ultrafine bridges.
- CyclinA2/CDK2 (complex: CCNA2, CDK2) destabilizes BLM by phosphorylation at Ser175 (SFVTPPQsHFVRVST), Thr171 (ETSKSFVtPPQSHFV).
  Evidence (PMID 26028025; Homo sapiens, HEK-293T cell): We now provide evidence that BLM undergoes K48-linked ubiquitylation and subsequent degradation during mitosis due to the E3 ligase, Fbw7α. Fbw7α carries out its function after GSK3β- and CDK2/cyclin A2-dependent phosphorylation events on Thr171 and Ser175 of BLM which lies within a well-defined phosphodegron, a sequence which is conserved in all primates.
- GSK3B (Glycogen synthase kinase-3 beta) destabilizes BLM by phosphorylation at Thr171 (ETSKSFVtPPQSHFV), Ser175 (SFVTPPQsHFVRVST).
  Evidence (PMID 26028025; Homo sapiens, HEK-293T cell): We now provide evidence that BLM undergoes K48-linked ubiquitylation and subsequent degradation during mitosis due to the E3 ligase, Fbw7α. Fbw7α carries out its function after GSK3β- and CDK2/cyclin A2-dependent phosphorylation events on Thr171 and Ser175 of BLM which lies within a well-defined phosphodegron, a sequence which is conserved in all primates.
- MIB1 (E3 ubiquitin-protein ligase MIB1) destabilizes BLM by ubiquitination.
  Evidence (PMID 24239288; Homo sapiens): BLM is Ubiquitinated by E3 Ligase MIB1. Moreover, MIB1 mediated BLM degradation in G1 phase appears to be important for DNA double-strand break repair.
- SCF-FBW7 (complex: SKP1, CUL1, FBXW7) destabilizes BLM by ubiquitination.
  Evidence (PMID 26028025; Homo sapiens, HEK-293T cell): We now provide evidence that BLM undergoes K48-linked ubiquitylation and subsequent degradation during mitosis due to the E3 ligase, Fbw7α. Fbw7α carries out its function after GSK3β- and CDK2/cyclin A2-dependent phosphorylation events on Thr171 and Ser175 of BLM which lies within a well-defined phosphodegron, a sequence which is conserved in all primates.